A human disease entry

[Genes]
* SALL4 (spalt like transcription factor 4)

This disease is Duane-radial ray syndrome.
KEGG disease H00634
Also called: Okihiro syndrome
Category: Congenital malformation

Duane-radial ray syndrome alias Okihiro syndrome is an autosomal dominant condition characterized by an association of Duane retraction syndrome (eye retraction) with radial malformations of the upper extremities and deafness. Mutations in the transcription factor SALL4 are the cause of the disorder.

[Classification]
* Human diseases in ICD-11 classification > 20 Developmental anomalies > Multiple developmental anomalies or syndromes > LD2F  Syndromes with multiple structural anomalies, without predominant body system involvement

[Comment]
* For Duane retraction syndrome, see H00633.

[Cross-references]
* ICD-11: LD2F.1Y
* MeSH: D004370
* OMIM: 607323

[References]
* Yuksel D et al. Review of the major findings about Duane retraction syndrome (DRS) leading to an updated form of classification. Vision Res 50:2334-47 (2010) doi:10.1016/j.visres.2010.08.019
* Al-Baradie R et al. Duane radial ray syndrome (Okihiro syndrome) maps to 20q13 and results from mutations in SALL4, a new member of the SAL family. Am J Hum Genet 71:1195-9 (2002) doi:10.1086/343821
